A KEGG ortholog group

## Functional classification
  KEGG Orthology (KO) > Brite Hierarchies > Protein families: genetic information processing > Messenger RNA biogenesis
  KEGG Orthology (KO) > Brite Hierarchies > RNA family > Non-coding RNAs
  Messenger RNA biogenesis > Prokaryotic type > Bacterial mRNA degradation factors > Other RNA degradation factors > Bacterial Small RNA Regulators
  Non-coding RNAs > Other prokaryotic RNA > Small regulatory RNA

Name of this ortholog: small regulatory RNA MicA
KEGG ortholog K18511
Symbol: micA

## Genes in model organisms
  Escherichia coli K-12 MG1655: micA

## References
  Nagamitsu H et al. Crucial roles of MicA and RybB as vital factors for sigma-dependent cell lysis in Escherichia coli long-term stationary phase. J Mol Microbiol Biotechnol 23:227-32 (2013) doi:10.1159/000350370
